tetraspanin-16
KEGG ortholog K17357
Symbol: TSPAN16

Genes in model organisms
* Homo sapiens (human): TSPAN16
